ZDB-PUB-190117-8 cdh5 Drer
Organism: Danio rerio
Type: Gene Ontology causal activity model

Steps, upstream to downstream:
1. activity of cdh5 [mutant phenotype: PMID 30171187]
   is causally upstream of or within, positive effect (+) step 2 (cell-cell junction organization) [mutant phenotype: PMID 30171187]

2. cell-cell junction organization
   occurs in: blood vessel endothelial cell [PMID 30171187]
   part of: blood vessel development [PMID 30171187]

Gene products: cdh5